MIPEP: pathway-derived functional interactions
Reactome functional interaction network. Organism: Homo sapiens.

MIPEP is acted on by [expression control] SP3, TFAP2A.